Automatic matches of the figure's words to Homo sapiens gene names (unchecked): NTRK2, NTSR1, CUX1, HCLS1, TCF3, TNFRSF1B, KHSRP, PSIP1, SIGLEC7

Caption: Schematic illustration of pro-BDNF/mBDNF ratio in normal brain and in Alzheimer’s disease (AD). (A) In a physiological condition, BDNF-TrkB signalling exerts protective effects, improving hippocampal long-term potentiation (LTP) and synaptic plasticity and promoting neuronal survival. (B) In AD, the alteration of pro-BDNF/mBDNF ratio and the accumulation of pro-BDNF leads to the activation of p75NTR signalling pathway involved in programmed cell death, activation of long-term depression (LTD), and the biogenesis of Ab amyloid protein (amyloidogenesis), promoting neuronal damage.
Paper: The Role of BDNF as a Biomarker in Cognitive and Sensory Neurodegeneration. Anna Pisani, et al. J Pers Med. 2023 Apr;13(4). PMC10140880, F1
Pathway figure: Pro-BDNF/mBDNF ratio in normal brain and in Alzheimer’s disease (AD)
